Data on one enzyme class from the literature (BRENDA)
Reaction: S-adenosyl-L-methionine + guanine2535 in 23S rRNA = S-adenosyl-L-homocysteine + N1-methylguanine2535 in 23S rRNA

Natural substrates and products:
- S-adenosyl-L-methionine + guanine2535 in 23S rRNA -> S-adenosyl-L-homocysteine + N1-methylguanine2535 in 23S rRNA (AviRa modifies guanine2353 within helix 91 of 23S rRNA); Streptomyces viridochromogenes [Treede 2003]
- S-adenosyl-L-methionine + guanine2535 in 23S rRNA -> S-adenosyl-L-homocysteine + N1-methylguanine2535 in 23S rRNA (confers resistance to antibiotic avilamycin); Streptomyces viridochromogenes [Mosbacher 2003]

Substrates and products:
- S-adenosyl-L-methionine + guanine2535 in 23S rRNA -> S-adenosyl-L-homocysteine + N1-methylguanine2535 in 23S rRNA (AviRa modifies guanine2353 within helix 91 of 23S rRNA. The exact position of the modification is conformed by MALDI mass spectrometry, a single methyl group is added. No methylation activity with 16S rRNA); Streptomyces viridochromogenes [Treede 2003]

Variants:
- I11SeMet/L239SeMet (as active as wild-type enzyme); Streptomyces viridochromogenes [Mosbacher 2003]
- I11SeMet/L246SeMet (as active as wild-type enzyme); Streptomyces viridochromogenes [Mosbacher 2003]
- L173SeMet/L239SeMet (as active as wild-type enzyme); Streptomyces viridochromogenes [Mosbacher 2003]
- L239SeMet/L246SeMet (as active as wild-type enzyme); Streptomyces viridochromogenes [Mosbacher 2003]

pH optimum:
- 7.5 (assay at); Streptomyces viridochromogenes [Treede 2003]

Temperature optimum:
- 37 °C (assay at); Streptomyces viridochromogenes [Treede 2003]

Crystal structure:
- hanging-drop vapour-diffusion method at 20°C. 1.5 A crystal structure; Streptomyces viridochromogenes [Mosbacher 2003]

Cloning:
- expressed in Streptomyces lividans TK66 or Escherichia coli; Streptomyces viridochromogenes [Weitnauer 2001]
- expression in Escherichia coli; Streptomyces viridochromogenes [Mosbacher 2003]

Purification:
- purified as fusion protein; Streptomyces viridochromogenes [Weitnauer 2001]

Enzyme: EC 2.1.1.209: 23S rRNA (guanine2535-N1)-methyltransferase.
Class: Transferases > Transferring one-carbon groups > Methyltransferases
Synonyms: AviRa
Protein:
- aviRa (Q9F5K5); Streptomyces viridochromogenes [Mosbacher 2003, Treede 2003]
- aviRa (Q9F5K5) (strain Tü57); Streptomyces viridochromogenes, Streptomyces viridochromogenes Tu57 [Weitnauer 2001]
Names used:
- AviRa; Streptomyces viridochromogenes [Weitnauer 2001, Mosbacher 2003, Treede 2003]

References:
[Weitnauer 2001] Weitnauer, G.; Gaisser, S.; Trefzer, A.; Stockert, S.; Westrich, L.; Quiros, L.M.; Mendez, C.; Salas, J.A.; Bechthold, A. An ATP-binding cassette transporter and two rRNA methyltransferases are involved in resistance to avilamycin in the producer organism Streptomyces viridochromogenes Tü57 (2001), Antimicrob. Agents Chemother., 45, 690-695.
[Mosbacher 2003] Mosbacher, T.G.; Bechthold, A.; Schulz, G.E. Crystal structure of the avilamycin resistance-conferring methyltransferase AviRa from Streptomyces viridochromogenes (2003), J. Mol. Biol., 329, 147-157.
[Treede 2003] Treede, I.; Jakobsen, L.; Kirpekar, F.; Vester, B.; Weitnauer, G.; Bechthold, A.; Douthwaite, S. The avilamycin resistance determinants AviRa and AviRb methylate 23S rRNA at the guanosine 2535 base and the uridine 2479 ribose (2003), Mol. Microbiol., 49, 309-318.